# nitrate reduction V (assimilatory) (PWY-5675)

Organism: Pseudomonas aeruginosa PAO1
Source: PAMDB

## Proteins
Periplasmic nitrate reductase (napA, PA1174); assimilatory nitrate reductase (PA1779); Glutamylpolyamine synthetase (pauA6, PA5522); Glutamylpolyamine synthetase homologue (pauA7, PA5508); Glutamine synthetase (glnA, PA5119); Glutamylpolyamine synthetase (pauA4, PA2040); Glutamylpolyamine synthetase pauA2 (spuB, PA0298); Glutamylpolyamine synthetase pauA1 (spuI, PA0296); Glutamate synthase [NADPH] large chain (gltB, PA5036); Glutamate synthase [NADPH] small chain (gltD, PA5035); NADP-specific glutamate dehydrogenase (gdhA, PA4588); nitrite reductase precursor cytochrome oxidase; cytochrome cd1 (nirS, PA0519)

## Metabolites
2-oxoglutarate; ATP; L-glutamate; ammonium; L-glutamine; ADP; phosphate; NADP+; H2O; nitrite; H+; nitrate; NADPH